Understanding the contribution of metabolism to Mycobacterium tuberculosis drug tolerance
Understanding the contribution of metabolism to Mycobacterium tuberculosis drug tolerance. Amanda N. Samuels, et al. Front Cell Infect Microbiol. 2022;12:958555. PMC9441742, F2

Role of Central Carbon Metabolism in Promoting Antibiotic Tolerance. Hypoxic stress, cholesterol metabolism, glycerol assimilation, low pH, and shunting of the TCA cycle via the glyoxylate shunt can each impact antibiotic tolerance of Mtb. Hypoxia: Exposure of Mtb to hypoxia leads to decreased levels of phosphoenolpyruvate (PEP) and an accumulation of triacylglycerol (TAG), both of which lead to an increase in drug tolerance. Cholesterol: Cholesterol is catabolized to acetyl-CoA, succinyl-CoA, pyruvate, and propionyl-CoA. Propionyl-CoA is detoxified through multiple pathways, including assimilation into branched chain lipids, conversion to succinyl-CoA through a vitamin B12-dependent pathway, or through the methylcitrate cycle (MCC) in which methylisocitrate (2-MIC) is an intermediate. Supplementation with cholesterol, propionate, or 2-MIC promotes antibiotic tolerance, and mutant strains that accumulate elevated levels of propionyl-CoA or 2-MIC are more tolerant to antibiotics. Glycerol Assimilation: Glycerol is assimilated into glycolysis and gluconeogenesis through phosphorylation by GlpK. Loss of glycerol catabolism leads to increased drug tolerance, suggesting that glycerol assimilation antagonizes antibiotic tolerance. Furthermore, Mtb in low pH is unable to efficiently catabolize glycerol, likely due to defects in glycolysis, resulting in increased antibiotic tolerance. Glyoxylate Shunt Activity: Mutants that lack the glyoxylate shunt are more sensitive to antibiotics, suggesting that rerouting carbon through the glyoxylate shunt promotes antibiotic tolerance.

Possible Homo sapiens genes, matched automatically to the figure's text: PAEP, PREP, PTPN22, TMED7, LINC01194, VIT, NDUFB3, TNFAIP1
